PSR2 (SGD:S000004009)
GO-CAM causal activity model. Organism: Saccharomyces cerevisiae S288C.

Annotated activities:
- PSR2 acts in positive regulation of transcription by RNA polymerase II (part of cellular response to heat) [genetic interaction: PMID 12090248]
- PSR2 acts in negative regulation of TORC1 signaling (part of cellular response to amino acid starvation) [genetic interaction: PMID 30142151]
- PSR2 has phosphoprotein phosphatase activity [sequence alignment: PMID 10777497]
Other statements:
- PSR2 (located in cytosol) [high throughput direct assay: PMID 26928762]
- PSR2 (located in plasma membrane) [sequence similarity: PMID 10777497]